Kinase: PLK1 (polo like kinase 1)
Species: Homo sapiens
Database: PhosphoSitePlus kinase-substrate dataset
Notation: residue and position, then seven residues on each side, with modifiable residues in lower case

Substrates (141):
- NUDC (nuclear distribution C, dynein complex regulator): S326 QHPEMDFskAkFN__ (in vivo and in vitro); S274 kkINPENskLsDLDs (in vivo and in vitro)
- MDM2 (MDM2 proto-oncogene): S260 sLDsEDYsLsEEGQE (in vivo and in vitro)
- MAP2K2 (mitogen-activated protein kinase kinase 2): S222 VsGQLIDsMANsFVG in Pkinase (in vitro); S226 LIDsMANsFVGtRSY in Pkinase (in vitro)
- FBXO5 (F-box protein 5): S149 yEDsGYSsFSLQSGL (in vitro); S145 TSRLyEDsGYSsFSL (in vitro)
- KDM1A (lysine demethylase 1A): S126 EYREMDEsLANLsED (in vivo and in vitro)
- BUB1B (BUB1 mitotic checkpoint serine/threonine kinase B): T1008 LNANDEAtVSVLGEL (in vivo and in vitro); T792 PRNSAELtVIKVsSQ (in vivo and in vitro); T680 IEDsREAtHSsGFSG (in vivo and in vitro); S676 LsPIIEDsREAtHSs (in vivo)
- KIF2A (kinesin family member 2A): T554 ANRVKELtVDPTAAG (in vitro)
- ANAPC4 (anaphase promoting complex subunit 4): S779 kEEVLsEsEAENQQA (in vitro)
- STIL (STIL centriolar assembly protein): S1108 DRSTVGLsLIsPNNM (in vivo and in vitro); S1116 LIsPNNMsFAtkKYM (in vivo and in vitro)
- VCP (valosin containing protein): T76 CIVLsDDtCSDEkIR in CDC48_N (in vivo and in vitro)
- BCL2L1 (BCL2 like 1): S62 PSWHLADsPAVNGAT (in vitro)
- MAP9 (microtubule associated protein 9): S289 SDENKENsFsADHVT (in vivo and in vitro)
- KLF4 (KLF transcription factor 4): S234 GkFVLkAsLsAPGSE (in vivo and in vitro)
- CCNT1 (cyclin T1): S564 KTYSLSSsFSSSSsT (in vitro)
- NCAPD3 (non-SMC condensin II complex subunit D3): S1419 AIstPEKsISDVtFG (in vivo and in vitro)
- TEX14 (testis expressed 14, intercellular bridge forming factor): S437 QKAATVKsDIYSFSM in PK_Tyr_Ser-Thr (in vivo)
- TOP2A (DNA topoisomerase II alpha): T1343 FsDFDEKtDDEDFVP (in vitro); S1525 PIKyLEEsDEDDLF_ (in vivo and in vitro); S1337 LDsDEDFsDFDEKtD (in vivo and in vitro)
- WEE1 (WEE1 G2 checkpoint kinase): S53 GHstGEDsAFQEPDS (in vitro)
- TP73 (tumor protein p73): T27 SSLEPDStyFDLPQS (in vivo and in vitro)
- PRKDC (protein kinase, DNA-activated, catalytic subunit): S3205 tPLPEDNsMNVDQDG in FAT (in vivo and in vitro)
- MAD2L1BP (MAD2L1 binding protein): S102 kHFyRkPsPQAEEML in p31comet (in vivo)
- ZMYM2 (zinc finger MYM-type containing 2): S303 QkQPGVDsLsPVAsL (in vitro); S309 DsLsPVAsLPkQIFQ (in vitro); S305 QPGVDsLsPVAsLPk (in vitro)
- KNL1 (kinetochore scaffold 1): T875 DKNDMDItKSYTIEI in MELT (in vivo and in vitro)
- IRS1 (insulin receptor substrate 1): S24 GYLRKPKsMHKRFFV in PH (in vitro, mouse kinase); S24 GYLRKPKsMHKRFFV in PH (in vivo)
- PINX1 (PIN2 (TERF1) interacting telomerase inhibitor 1): S226 ATGKDVEsyLQPkAK (in vivo and in vitro); S110 SDKKEKKsFSLEEKs (in vivo and in vitro); S117 sFSLEEKsKISKNRV (in vivo and in vitro); T141 DLSSRSKtDLDCIFG (in vivo and in vitro); T317 EDATLEEtLVKKKKK (in vivo and in vitro)
- VIM (vimentin): T336 EVdALkGtNEsLERQ in Filament (in vivo); S83 GVRLLQDsVdFsLAd in Filament_head (in vivo and in vitro); S459 GQVINEtsQHHDDLE (in vivo and in vitro); T327 RRQVQsLtCEVdALk in Filament (in vivo and in vitro); S339 ALkGtNEsLERQMRE in Filament (in vivo and in vitro); S56 srsLyAssPGGVyAt in Filament_head (in vivo and in vitro)
- TERF1 (telomeric repeat binding factor 1): S435 KKLKLIssDsED___ (in vivo and in vitro)
- NINL (ninein like): S88 RPSDEDssSLESAAS (in vitro); S87 VRPSDEDssSLESAA (in vitro); T161 SDEEAEStKEAQNEL (in vitro); S686 LEELHEKsQEVIWGL (in vitro)
- CCNB1 (cyclin B1): S126 PILVDTAsPsPMETs (in vivo and in vitro); S147 EDLCQAFsDVILAVN (in vivo and in vitro); S133 sPsPMETsGCAPAEE (in vivo and in vitro); S128 LVDTAsPsPMETsGC (in vivo and in vitro)
- AXIN2 (axin 2): S311 SDALTDDsMSMTDSS (in vivo and in vitro)
- SUZ12 (SUZ12 polycomb repressive complex 2 subunit): S539 RPKRTkAsMsEFLEs (in vitro); S546 sMsEFLEsEDGEVEQ in VEFS-Box (in vitro); S541 KRTkAsMsEFLEsED (in vitro)
- PIN1 (peptidylprolyl cis/trans isomerase, NIMA-interacting 1): S65 sHLLVkHsQSRRPss in Rotamase (in vivo and in vitro)
- PPP1R7 (protein phosphatase 1 regulatory subunit 7): S44 sGIVADLsEQsLkDG (in vitro); S27 RRVEsEEsGDEEGKk (in vitro); S24 EVDRRVEsEEsGDEE (in vitro); T277 LENNNKLtMLDIASN in LRR_9 (in vitro); S47 VADLsEQsLkDGEEr (in vitro)
- CDC20 (cell division cycle 20): S170 KtCRYIPsLPDrILD (in vivo and in vitro)
- PRKN (parkin RBR E3 ubiquitin protein ligase): S378 AyHEGECsAVFEASG (in vivo)
- OPTN (optineurin): S177 ssGssEDsFVEIRMA (in vivo and in vitro)
- CEP192 (centrosomal protein 192): T44 GLPVAVStLARDRSS (in vitro)
- TSC1 (TSC complex subunit 1): S579 CQTSLETsIFTPsPC in Hamartin (in vivo and in vitro); S468 GFLGDLAsEEDsIEK in Hamartin (in vitro)
- KIF2C (kinesin family member 2C): S715 MQLEEQAsRQIsSKK (in vivo); S632 EELSsQMssFNEAMT (in vitro); S633 ELSsQMssFNEAMTQ (in vitro); S621 ALIPGNLsKEEEELS (in vitro)
- SVIL (supervillin): S238 sFSGRDssFtEVPRs (in vivo and in vitro)
- BORA (BORA aurora kinase A activator): S497 SSNIQMDsGYNtQNC (in vivo); T501 QMDsGYNtQNCGSNI (in vivo)
- BRCA1 (BRCA1 DNA repair associated): S1164 GEIKEDTsFAENDIk (in vivo and in vitro)
- WDR62 (WD repeat domain 62): S897 KPESLENsILDSLEP (in vivo)
- PLK1 (polo like kinase 1): T210 YDGERKktLCGtPNy in Pkinase (in vivo)
- RACGAP1 (Rac GTPase activating protein 1): S164 sFDKtDEsLDWDssL (in vivo and in vitro); T260 QPWNsDstLNSRQLE (in vitro); S157 GsILsDIsFDKtDEs (in vivo and in vitro); S149 RLstIDEsGsILsDI (in vivo); S170 EsLDWDssLVkTFKL (in vivo and in vitro); S214 AVDQGNEsIVAKTTV (in vitro)
- CDC6 (cell division cycle 6): T37 SDAkLEPtNVQTVtC (in vivo and in vitro)
- CEP55 (centrosomal protein 55): S436 PtAALNEsLVECPkC (in vivo and in vitro)
- HSF1 (heat shock transcription factor 1): S419 SALLDLFsPSVTVPD in Vert_HS_TF (in vivo); S216 IPLMLNDsGsAHSMP (in vivo and in vitro)
- RIOK2 (RIO kinase 2): S548 KSSLEAAsFWGE___ (in vivo and in vitro); S335 TKEGsEFsFsDGEVA (in vivo and in vitro); S380 PEQIkEdsLsEEsAD (in vivo and in vitro)
- TPT1 (tumor protein, translationally-controlled 1): S46 tEGNIDDsLIGGNAs in TCTP (in vivo and in vitro)
- ANAPC7 (anaphase promoting complex subunit 7): S23 HsNVRLLssLLLtMs (in vitro); S17 MAAAGLHsNVRLLss (in vitro); S30 ssLLLtMsNNNPELF (in vitro)
- MAP2K1 (mitogen-activated protein kinase kinase 1): S222 LIDsMANsFVGtRSY in Pkinase (in vitro); S218 VsGQLIDsMANsFVG in Pkinase (in vitro)
- KIZ (kizuna centrosomal protein): T379 WSTSSDLtISISEDD (in vivo and in vitro)
- PRC1 (protein regulator of cytokinesis 1): T616 TSGILNstNIQs___ (in vivo); S615 ATSGILNstNIQs__ (in vitro)
- ATXN10 (ataxin 10): T82 ASsLQLItECFRCLR (in vivo and in vitro); S77 QVENLASsLQLItEC (in vivo and in vitro)
- CDC25B (cell division cycle 25B): S465 PLERDAEsFLLksPI in Rhodanese (in vitro); S375 ARVLRsksLCHDEIE in M-inducer_phosp (in vitro); S397 RELIGDYskAFLLQt (in vitro); S353 VQNkRRRsVtPPEEQ in M-inducer_phosp (in vitro); T127 DPHMAEQtFEQAIQA in M-inducer_phosp (in vitro); T265 LTPAEGDtEEDDGFV in M-inducer_phosp (in vitro); S513 RAVNDYPsLYYPEMY in Rhodanese (in vitro); S291 AVPPGMEsLISAPLV in M-inducer_phosp (in vitro); T404 skAFLLQtVDGkHQD (in vitro); S50 PVRAAASsPVttLtQ (in vitro); T167 sPVLRNItNsQAPDG in M-inducer_phosp (in vitro); T58 PVttLtQtMHDLAGL (in vitro); S209 PWkPTHPsSTHALAE in M-inducer_phosp (in vitro)
- CLSPN (claspin): S30 EADSPSDsGQGsYET (in vivo)
- FIRRM (FIGNL1 interacting regulator of recombination and mitosis): S744 ETKNKVVsFLEkTGF (in vitro); S43 SQARGLSsQNLEIQT (in vivo and in vitro)
- RUVBL1 (RuvB like AAA ATPase 1): T239 kEIIQDVtLHDLDVA in TIP49 (in vitro)
- CLIP1 (CAP-Gly domain containing linker protein 1): S195 LtKtAsEsIsNLsEA (in vivo and in vitro); S1364 DDLNNYDsDDQEKQS (in vitro); S312 AsLKRsPsAssLsSM (in vivo and in vitro)
- ORC2 (origin recognition complex subunit 2): S188 SEYSASNsEDDEGVA (in vivo and in vitro)
- KMT2E (lysine methyltransferase 2E (inactive)): S861 sPLLLNDsCSLPDLT (in vitro)
- TTK (TTK protein kinase): T46 NKISADttDNsGTVN (in vitro); T33 kFkNEDLtDELsLNK (in vitro); T594 RLYDYEItDQYIYMV in Pkinase (in vitro); S321 SkPsGNDsCELRNLk (in vitro); S108 DkYGQNEsFARIQVR (in vitro); T458 CktPsSNtLDDyMsC (in vitro); T12 DLsGRELtIDsIMNk (in vitro); S333 NLkSVQNsHFkEPLV (in vitro); S291 CDVktDDsVVPCFMK (in vitro); T371 LLAkLEEtkEyQEPE (in vitro); T676 NQMQPDttsVVkDSQ in Pkinase (in vivo and in vitro); T210 LSASTVLtAQEsFsG (in vitro); S214 TVLtAQEsFsGsLGH (in vitro); S362 TLKNktEssLLAkLE (in vitro); S345 PLVSDEKsSELIItD (in vitro); T564 LEEADNQtLDSYRNE in Pkinase (in vitro); S37 EDLtDELsLNKISAD (in vitro); S363 LKNktEssLLAkLEE (in vitro)
- NCAPH2 (non-SMC condensin II complex subunit H2): S288 EsRsPQQsAALPRRY (in vivo and in vitro)
- RSF1 (remodeling and spacing factor 1): S1359 ENVGKVGsPLDysLV (in vivo and in vitro)
- CENPQ (centromere protein Q): T123 RLLQQCEtLKVPPKk in CENP-Q (in vivo and in vitro); S138 MEDLtNVssLLNMER in CENP-Q (in vivo and in vitro); T256 sQMKsMstFIEEAYK in CENP-Q (in vivo and in vitro); S253 HNssQMKsMstFIEE in CENP-Q (in vivo and in vitro); S249 LDILHNssQMKsMst in CENP-Q (in vivo and in vitro); S139 EDLtNVssLLNMERA in CENP-Q (in vivo and in vitro); S255 ssQMKsMstFIEEAY in CENP-Q (in vivo and in vitro); S248 DLDILHNssQMKsMs in CENP-Q (in vivo and in vitro); T135 PKkMEDLtNVssLLN in CENP-Q (in vivo and in vitro)
- CDC27 (cell division cycle 27): T209 LtEtPQDtIELNRLN (in vitro); T430 INDsLEItkLDssII (in vitro); S435 EItkLDssIIsEGkI (in vitro); T205 PEtVLtEtPQDtIEL (in vitro); S434 LEItkLDssIIsEGk (in vitro); T446 EGkIStItPQIQAFN (in vitro); S426 TQPNINDsLEItkLD (in vitro)
- PTPN1 (protein tyrosine phosphatase non-receptor type 1): S393 sPAKGEPsLPEKDED (in vitro); S286 KFIMGDSsVQDQWKE (in vitro)
- CLASP2 (cytoplasmic linker associated protein 2): S1092 MKLtQEEsFSVWDEH (in vivo and in vitro); S1053 DQFPDDLsLDHsDLV (in vivo and in vitro); S1027 NPyNysDsIsPFNKs (in vivo and in vitro); S1034 sIsPFNKsALKEAMF (in vivo and in vitro)
- GORASP1 (golgi reassembly stacking protein 1): S189 AAWGGEGsLGCGIGY in GRASP55_65 (in vivo)
- RAP1GAP (RAP1 GTPase activating protein): S525 AGQKtPDsGHVSQEP (in vivo and in vitro)
- CEP68 (centrosomal protein 68): S332 ADPVLQDsGVDLDSF (in vivo and in vitro)
- ANAPC1 (anaphase promoting complex subunit 1): T520 GLPAPsLtMsNtMPR (in vitro); S377 NIssHNQsPkRHSIS (in vitro); S373 VQRFNIssHNQsPkR (in vitro); S547 PLsKLLGsLDEVVLL (in vitro); S688 FDFEGsLsPVIAPkk in Apc1_MidN (in vitro); T291 kFsEQGGtPQNVATS (in vitro); S355 AALsrAHsPALGVHs (in vitro); T701 kkARPsEtGsDDDWE in Apc1_MidN (in vitro); T530 NtMPRPstPLDGVst (in vitro)
- NPM1 (nucleophosmin 1): S4 ____MEDsMDMDMsP (in vivo and in vitro)
- SMAD4 (SMAD family member 4): T197 ASTETyStPALLAPS (in vivo)
- RAPGEF2 (Rap guanine nucleotide exchange factor 2): S794 RECKNFNsMFAIISG in RasGEF (in vivo); S1164 DERRQRHsVSIVETN (in vivo); S921 KKWRSLGsLSQGSTN (in vivo); T632 AIREFAVtATPDQYS in RA (in vivo and in vitro); S1010 KPVKSETsPVAPRAG (in vivo)
- SNCA (synuclein alpha): S129 NEAyEMPsEEGyQDy in Synuclein (in vivo and in vitro)
- FADD (Fas associated via death domain): S194 QNRsGAMsPMsWNsD (in vivo and in vitro)
- WDCP (WD repeat and coiled coil containing): S686 RsDVFRDsFsHsPGA (in vivo and in vitro); S695 sHsPGAVssLKVFTG (in vivo and in vitro)
- USP16 (ubiquitin specific peptidase 16): S386 HESFLDLsLPVLDDQ in UCH (in vivo and in vitro); S330 ILKAFGNsTEkLDEE in UCH (in vivo and in vitro); S486 SEYEAEMsLQGEVNI in UCH (in vitro)
- SUN1 (Sad1 and UNC84 domain containing 1): S138 RPPVLDEsWIREQTT in MRP (in vivo and in vitro)
- TP53BP1 (tumor protein p53 binding protein 1): S1618 LtkAADIsLDNLVEG (in vivo and in vitro)
- CENPU (centromere protein U): S77 TFDPPLHstAIyADE (in vivo and in vitro); T78 FDPPLHstAIyADEE (in vivo and in vitro)
- FOXM1 (forkhead box M1): S739 SKILLDIsFPGLDED (in vivo and in vitro); S724 SKILLDIsFPGLDED (in vivo and in vitro); S730 VLDTMNDsLSKILLD (in vivo and in vitro)
- DCTN1 (dynactin subunit 1): S179 sASAGELsSSEPSTP (in vivo and in vitro)
- PARP10 (poly(ADP-ribose) polymerase family member 10): T601 EVRELLAtLEGLDLD (in vivo and in vitro)
- NOTCH1 (notch receptor 1): S1791 REPLGEDsVGLkPLK (in vivo and in vitro); S2439 SFLSGEPsQADVQPL (in vivo and in vitro)
- MAD1L1 (mitotic arrest deficient 1 like 1): T680 SKMQLLEtEFSHTVG in MAD (in vivo); S22 RsLNNFIsQRVEGGs (in vivo); S29 sQRVEGGsGLDISTS (in vivo)
- NUAK1 (NUAK family kinase 1): S480 QREsGYYsSPERSES (in vivo); S476 KKTQQREsGYYsSPE (in vivo)
- PPP6R2 (protein phosphatase 6 regulatory subunit 2): T10 WKFDLNTtSHVDkLL (in vivo); S289 GtEGLVDsFsQGLER in SAPS (in vivo)
- KAT7 (lysine acetyltransferase 7): S57 sQssQDssPVRNLQs (in vivo and in vitro)
- BRCA2 (BRCA2 DNA repair associated): S205 LATPPtLsstVLIVR (in vitro); S193 AEVDPDMsWSSSLAT (in vivo and in vitro); S206 ATPPtLsstVLIVRN (in vitro); T207 TPPtLsstVLIVRNE (in vivo and in vitro); T203 SSLATPPtLsstVLI (in vitro)
- MRE11 (MRE11 double strand break repair nuclease): S688 sKGVDFEssEDDDDD (in vitro); S649 EVIEVDEsDVEEDIF (in vivo and in vitro)
- PLEKHG6 (pleckstrin homology and RhoGEF domain containing G6): T574 HLVVTEDtDEDAPLV (in vivo and in vitro)
- REST (RE1 silencing transcription factor): S1030 MsEGsDDsGLHGARP (in vivo and in vitro)
- IKBKB (inhibitor of nuclear factor kappa B kinase subunit beta): S740 sFtALDWsWLQTEEE in IKKbetaNEMObind (in vivo and in vitro); S750 QTEEEEHsCLEQAS_ (in vitro); S733 TVREQDQsFtALDWs in IKKbetaNEMObind (in vitro)
- CIP2A (cellular inhibitor of PP2A): S904 NPETVNLsI______ (in vivo)
- SUGT1 (SGT1 assembly cochaperone of MIS12 kinetochore complex): S331 VkRAMNksFMEsGGt in SGS (in vitro)
- MDC1 (mediator of DNA damage checkpoint 1): S20 EEEEtEQssESLRCN (in vitro); T4 ____MEDtQAIDWDV (in vivo and in vitro); T847 PERQTDVtGEEELTK (in vivo and in vitro)
- STK3 (serine/threonine kinase 3): T384 GtMKRNAtsPQVQRP (in vivo); S15 KSKLKkLsEDsLTkQ (in vivo and in vitro); T336 TSVEsVGtMRATSTM (in vivo); S18 LKkLsEDsLTkQPEE (in vivo and in vitro); S385 tMKRNAtsPQVQRPs (in vivo); S316 LEEEEENsDEDELDs (in vivo and in vitro)
- KIF2B (kinesin family member 2B): T125 MIPQKNQtAsGDsLD (in vivo and in vitro); S204 HLDssKIsVLEPPQE (in vivo and in vitro); S201 YRRHLDssKIsVLEP (in vitro); S200 EYRRHLDssKIsVLE (in vitro)
- RB1 (RB transcriptional corepressor 1): S758 SIIVFYNsVFMQRLK (in vivo and in vitro)
- CHEK2 (checkpoint kinase 2): T205 VFVFFDLtVDDQsVY (in vivo); T68 SsLEtVstQELYsIP (in vivo and in vitro); S164 IAYIEDHsGNGTFVN in FHA (in vivo); S210 DLtVDDQsVYPKALR (in vivo)
- PAX3/FOXO1: S503 PRTSSNAsTISGRLs (in vivo and in vitro)
- CDCA5 (cell division cycle associated 5): T151 RsysRLEtLGsASts in Sororin (in vitro); T115 VPAtPtStPVPNPEA in Sororin (in vitro)
- MTHFR (methylenetetrahydrofolate reductase): T549 NVKGENItNAPELQP (in vivo and in vitro)
- RAD21 (RAD21 cohesin complex component): S175 REIMREGsAFEDDDM (in vivo); S454 EPsRLQEsVMEAsRT (in vivo)
- PCNT (pericentrin): T1221 ALPELDRtLSECAEM (in vitro); T1209 TAPALEEtWSDVALP (in vitro); S1235 MSSVAEIsSHMREsF (in vitro); S1241 IsSHMREsFLMsPES (in vitro)
- LRRK1 (leucine rich repeat kinase 1): S1817 GDSIADVsIMYSEEL (in vivo and in vitro)
- CDC25C (cell division cycle 25C): S75 PkRCLDLsNLSSGEI (in vivo); S198 sDELMEFsLKDQEAK in M-inducer_phosp (in vivo and in vitro)
- BIRC5 (baculoviral IAP repeat containing 5): S20 FLkDHRIstFkNWPF in BIR (in vivo and in vitro); T21 LkDHRIstFkNWPFL in BIR (in vitro)
- CTNNB1 (catenin beta 1): S311 LAYGNQEsKLIILAS (in vivo and in vitro); S718 QDDPsyRsFHsGGyG (in vivo and in vitro); S60 EEEDVDTsQVLyEWE (in vivo and in vitro)
- TRIOBP (TRIO and F-actin binding protein): T457 QAEEREHtLRRCQQE (in vivo and in vitro)
- SRI (sorcin): T155 YstNGKItFDDYIAC (in vivo and in vitro)
- BRF1 (BRF1 general transcription factor IIIB subunit): S450 GDGELDLsGIDDLEI in BRF1 (in vivo); T270 RLTEFEDtPTSQLTI in TFIIB (in vivo)
- RBBP8 (RB binding protein 8, endonuclease): T693 ETVDMDCtLVSETVL (in vitro); S723 EERKMNDsLEDMFDR (in vivo and in vitro); T731 LEDMFDRtTHEEYES (in vitro)
- PKMYT1 (protein kinase, membrane associated tyrosine/threonine 1): T495 LLSLFEDtLDPT___ (in vivo and in vitro); S426 CSLLLDSsLSSNWDD (in vivo and in vitro)
- PTEN (phosphatase and tensin homolog): S380 EPDHyRYsDttDsDP (in vivo and in vitro); T383 HyRYsDttDsDPENE (in vitro); T382 DHyRYsDttDsDPEN (in vitro)
- DVL2 (dishevelled segment polarity protein 2): T206 MTSELEStSLGDsDE in Dishevelled (in vivo and in vitro)
- PRKAA2 (protein kinase AMP-activated catalytic subunit alpha 2): T172 sDGEFLRtsCGsPNy in Pkinase (in vivo)
- CDC23 (cell division cycle 23): T562 QLRNQGEtPttEVPA (in vitro); T565 NQGEtPttEVPAPFF (in vitro)
- HSPA1B (heat shock protein family A (Hsp70) member 1B): S633 GPkGGsGsGPtIEEV (in vivo); S631 AQGPkGGsGsGPtIE (in vivo)
- GTSE1 (G2 and S-phase expressed 1): S435 RsIRRRDsCLNsKTK (in vivo and in vitro); S223 LLLPRAAsVRGRsIP (in vitro)
- TOPORS (TOP1 binding arginine/serine rich protein, E3 ubiquitin ligase): S718 kDRDGYEsSYRRRTL (in vivo and in vitro)
- CASP8 (caspase 8): S305 IYQLMDHsNMDCFIC in Peptidase_C14 (in vivo and in vitro)
- SNCB (synuclein beta): S118 LMEPEGEsYEDPPQE in Synuclein (in vivo and in vitro)
- STK38 (serine/threonine kinase 38): T407 EIKSIDDtSNFDEFP in Pkinase_C (in vivo and in vitro); T7 _MAMtGstPCssMsN (in vivo and in vitro); T183 TLLMKKDtLTEEETQ in Pkinase (in vivo and in vitro)
- NEDD1 (NEDD1 gamma-tubulin ring complex targeting factor): S637 HSLLERysVNEGLVA (in vitro); S426 VNKGsDEsIGkGDGF (in vitro); T382 PRsINTDtLSkEtDs (in vitro); S397 GkNQDFssFDDtGKs (in vitro)
- RAD51 (RAD51 recombinase): S14 LEANADtsVEEESFG (in vivo and in vitro)
- NEK9 (NIMA related kinase 9): T210 SEYsMAEtLVGtPYY in Pkinase (in vivo and in vitro)
- MYC (MYC proto-oncogene, bHLH transcription factor): S77 LLPtPPLsPsRRsGL in Myc_N (in vitro)
- RAN (RAN, member RAS oncogene family): S135 DRkVKAksIVFHRkk in Ras (in vivo and in vitro)
- TNKS (tankyrase): T982 SLIsPAStPSCLsAA (in vivo and in vitro); T930 LAHGADPtMkNQEGQ in Ank_5 (in vivo and in vitro); T839 DTQGRNStPLHLAAG in Ank_4 (in vivo and in vitro); S978 VVSASLIsPAStPSC (in vivo and in vitro); T1128 VEEEMQStIREHRDG in PARP (in vivo and in vitro)
- YY1 (YY1 transcription factor): T39 PVETIETtVVGEEEE (in vivo and in vitro)
- HNRNPU (heterogeneous nuclear ribonucleoprotein U): S59 AMEPGNGsLDLGGDs (in vivo and in vitro)
- ESPL1 (extra spindle pole bodies like 1, separase): S1399 KVNFsDDsDLEDPVS (in vitro); T1363 AGPHVPFtVFEEVCP (in vitro)
- CDC16 (cell division cycle 16): S112 EkYLkDEsGFkDPSS (in vitro)
- AURKB (aurora kinase B): T236 RRktMCGtLDyLPPE in Pkinase (in vivo and in vitro)
- YAP1 (Yes1 associated transcriptional regulator): T77 NAVMNPktANVPQtV (in vitro)
- ERCC6L (ERCC excision repair 6 like DNA helicase): T1063 VKQFDAstPkNDIsP (in vivo and in vitro)
- MASTL (microtubule associated serine/threonine kinase like): S875 tAQHLtVsGFsL___ (in vitro, frog kinase); T860 QPDDETDtSYFEARN (in vitro, frog kinase); T75 DMINkNMtHQVQAER in Pkinase (in vitro, frog kinase); S597 SDRSIKEssFEESNI (in vitro, frog kinase); S598 DRSIKEssFEESNIE (in vitro, frog kinase); T873 RNtAQHLtVsGFsL_ (in vitro, frog kinase); S512 NkENIVNsFtDkQQt (in vitro, frog kinase); S552 KRDYLsssFLCsDDD (in vitro, frog kinase)
